Diabetic Nephropathy
Organism: Homo sapiens
Source: DisGeNet, disease

Members (38):
ACE, ACE2, ADIPOQ, AGT, ALB, ALPK1, AOC3, AXL, CCL2, CDKN1A, CNDP1, CNDP2, COL4A1, DGKH, ELMO1, FN1, GAS6, INS, KDR, KLK1, MDK, NFE2L2, NOS3, PON1, PPARG, PRKCE, RELA, SERPINE1, SOD2, TGFB1, TGFBI, TGFBR2, TINAG, TNFAIP1, TXNIP, VDAC1, VDAC2, VEGFA